Text mining of the figure suggests these Homo sapiens genes: BMP2, IGFBP3, MANF, HAMP, LOX, GSN, SERPINE1, TNFAIP2, APOE, ANGPTL4, VEGFC, ANKRD37, NTRK2, HILPDA, CTSD, FOS, CITED2, SMAD7, ETS1, SMAD3, NDRG1

Caption: HIF‐1α strongly associates with differentially expressed genes in rAAA. Results from the Ingenuity pathway analysis (stable vs ruptured AAAs) for the activated upstream regulator HIF‐1α (activation z‐score 4.329 and an overlap P value of 2.74×10−22) showing the significantly up‐ (red) and downregulated (green) genes and their localization in the cell. Figure ©2000‐2016 by Qiagen (Hilden, Germany). Reproduced with permission.
Paper: Molecular Fingerprint for Terminal Abdominal Aortic Aneurysm Disease. Gabor Gäbel, et al. J Am Heart Assoc. 2017 Dec;6(12):e006798. PMC5779007, F7
Pathway figure: HIF‐1A strongly associates with differentially expressed genes in rAAA
